One subsystem of Recon3D, a genome-scale metabolic model of Homo sapiens, version 3.01: 5 reactions and 5 genes.

reaction | equation | compartment | EC | gene rule | PMID
Carboxylesterase (Cocaine), Endoplasmatic Reticulum | H2O + Cocaine -> H+ + Benzoate + Ecgoninium Methyl Ester | endoplasmic reticulum | 3.1.1.1 | CES2 | 9169443
Ecgonine Methyl Esterase, Endoplasmatic Reticulum | H2O + Ecgoninium Methyl Ester -> H+ + Ecgonine + Methanol | endoplasmic reticulum | 3.1.1.- | AADAC | 8063807
Ecgonine Isomerase, Endoplasmatic Reticulum | Ecgonine <-> Pseudoecgonine | endoplasmic reticulum | 5.1.-.- | - | 8572717
Pseudoecgonine Coenzyme A Transferase, Endoplasmatic Reticulum | ATP + H+ + CoA + Pseudoecgonine -> AMP + Diphosphate + Pseudoecgonyl Coenzyme A | endoplasmic reticulum | - | - | 8572717
N-Methylputrescine:Oxygen Oxidoreductase (Deaminating) | Oxygen + N-Methylputrescine -> Hydrogen Peroxide + Ammonium + 1-Methylpyrroline | cytosol | 1.4.3.6 | AOC1 or AOC2 or AOC3 or AOC2 | 2051998, 3111885

Subsystem: Alkaloid synthesis